Curated chemical-gene interactions, Comparative Toxicogenomics Database
Organism: Rattus norvegicus

The compound affects the expression of mRNA:
- Nefh (PMID 22954530)

Compound: octyl gallate (MeSH C016627)
